Reaction class: C1y-C8x:C8y-*:C1y+C5x-C8y+C8y; C1y-C8y:O1a+*-*+C8y:C1y+O2x-C8x+O2x; C8y-C8y:C1y+*-*+C8y:C8x+C8x-C8x+C8x
KEGG reaction class RC02061 (atom-type changes at the reaction centre, the different atoms and the matched atoms)

Substrate-product pairs:
Apigenin / 2-Hydroxy-2,3-dihydrogenistein
7,4'-Dihydroxyflavone / 2,7,4'-Trihydroxyisoflavanone

Reactions:
Apigenin + 2 NADPH + 2 H+ + Oxygen <=> 2-Hydroxy-2,3-dihydrogenistein + 2 NADP+ + H2O (R06792)
7,4'-Dihydroxyflavone + 2 NADPH + 2 H+ + Oxygen <=> 2,7,4'-Trihydroxyisoflavanone + 2 NADP+ + H2O (R07714)
